Bromthymol Blue
Homo sapiens, Comparative Toxicogenomics Database, MeSH D001979

Interactions in context:
- Bromthymol Blue binds to and results in increased activity of NR1I2 protein (PMID 20869355)
- Bromthymol Blue binds to and results in decreased activity of NR1I3 protein alternative form (PMID 20869355)
